chlorowax 500C
Rattus norvegicus, Comparative Toxicogenomics Database, MeSH C010555

Chlorowax 500C results in decreased expression of mRNA:
- Obp3 (PMID 20069279)
